Pathway figure: Pregnancy induced cardiac remodeling in mice with preexisting MetS
Paper: Cardiac Remodeling During Pregnancy with Metabolic Syndrome: a Prologue of Pathological Remodeling. Yijun Yang, et al. Circulation. ;143(7):699-712. PMC7888689, F7
Candidate Homo sapiens genes, from OCR of the figure and alias matching: ERCC8, CSH1, HSPA9, ETV3, FBN1, TNF, ANGPTL4

Caption: Normal pregnancy induced physiological remodeling which largely returned to baseline shortly after delivery (). However, mice with preexisting MetS showed signs of pathological remodeling after pregnancy (). Increased metabolic processes led to an activation of TNFα signaling pathway (–). As a downstream factor of the TNFα pathway, Angptl4 gene expression level was upregulated (). Angptl4 activated cultured cardiac primary fibroblast migration, proliferation, and activation (–), which may interface dysregulated metabolism in mice with MetS with pathological cardiac remodeling during pregnancy in mice with MetS. The aberrant cardiac remodeling could lead to long-term abnormalities after pregnancy in mice with MetS () and predispose those mice to increased risks of future adverse cardiac remodeling when challenged with pathological stimuli (). (CSA: cross-sectional area, TNFα: Tumor necrosis factor alpha, Angptl4: Angiopoietin like protein 4).
